FAR2P1 (Homo sapiens): relations recorded in Comparative Toxicogenomics Database

FAR2P1 is affected by N-Nitrosopyrrolidine [PMID 32234424]; acrylamide [PMID 32763439]; aflatoxin B1 [PMID 27153756]; bisphenol A [PMID 36232920]; clothianidin [PMID 31626844]; methylparaben [PMID 31745603]; sodium arsenite [PMID 29301061].